Organism: Homo sapiens

Receptors in cell-cell communication lists:
- KCNQ1 (Potassium voltage-gated channel subfamily KQT member 1): listed by CellTalkDB, LIANA consensus; PMID 26184980

Ligand: CALML3
Protein name: Calmodulin-like protein 3